Causal activity model. Organism: Mus musculus.

1. activity of Bend2 [mutant phenotype: PMID 35613276]
   occurs in: sperm [PMID 35613276]
   is causally upstream of or within meiotic cell cycle [mutant phenotype: PMID 35613276]
2. activity of Bend2 [mutant phenotype: PMID 35613276]
   is causally upstream of or within double-strand break repair [mutant phenotype: PMID 35613276]
3. activity of Bend2 [mutant phenotype: PMID 35613276]
   is causally upstream of or within homologous chromosome pairing at meiosis [mutant phenotype: PMID 35613276]
4. activity of Bend2 [mutant phenotype: PMID 35613276]
   is causally upstream of or within double-strand break repair via classical nonhomologous end joining [mutant phenotype: PMID 35613276]
5. activity of Bend2 [direct assay: PMID 35613276]
   occurs in: chromatin [PMID 35613276]
6. activity of Bend2 [mutant phenotype: PMID 35613276]
   is causally upstream of or within gene expression [mutant phenotype: PMID 35613276]
7. activity of Bend2 [mutant phenotype: PMID 35613276]
   is causally upstream of or within chromatin organization [mutant phenotype: PMID 35613276]

Gene products: Bend2

Model: Bend2 mouse PMID:35613276